SFPQ: innate immunity interactions
Curated in InnateDB. Organism: Homo sapiens.

- CDK2 physically associates with SFPQ (physical association). coimmunoprecipitation, embryonic stem cell line, PMID 21319273
- EEB physically associates with SFPQ (physical association). anti bait coimmunoprecipitation, epithelial cell, prostate gland, PMID 24457600